MNXR123556: trans-delta2-cis-delta7-C26:2-[acyl-carrier protein] reductase

Reaction: NADH + O-[S-(2E,7Z-hexacosadienoylpantetheine)-4'-phosphoryl]-L-serine residue + H(+) = O-[S-(7Z-hexacosenoylpantetheine)-4'-phosphoryl]-L-serine residue + NAD(+)
Mass and charge balanced.
EC numbers: 1.3.1.10 (enoyl-[acyl-carrier-protein] reductase (NADPH, Si-specific)); 1.3.1.118 (meromycolic acid enoyl-[acyl-carrier-protein] reductase)

The same reaction in each source database:
- MetaCyc RXN1G-37 (trans-delta2-cis-delta7-C26:2-[acyl-carrier protein] reductase): a (7Z)-hexacos-7-enoyl-[acp] + NAD+ <= a (2E,7Z)-hexacosa-2,7-dienoyl-[acp] + NADH + H+
- ModelSEED rxn26640 (trans-delta2-cis-delta7-C26:2-[acyl-carrier protein] reductase (NADH, B-specific); RXN1G-37.c; trans-delta2-cis-delta7-C26:2-[acyl-carrier protein] reductase): NADH + H+ + a trans-delta2-cis-delta7-C26:2-[acp] = NAD + a cis-delta7-C26:1-[acp]
- ModelSEED rxn38618 (trans-delta2-cis-delta7-C26:2-[acyl-carrier protein] reductase (NADH, B-specific); RXN1G-37.d; trans-delta2-cis-delta7-C26:2-[acyl-carrier protein] reductase): NADH + H+ + a trans-delta2-cis-delta7-C26:2-[acp] = NAD + a cis-delta7-C26:1-[acp]
